Nitrofurantoin
Bos taurus, Comparative Toxicogenomics Database, MeSH D009582

Nitrofurantoin results in decreased activity of protein:
- GSR (PMID 2373173)

Interactions in context:
- 3-(6-isobutyl-9-methoxy-1,4-dioxo-1,2,3,4,6,7,12,12a-octahydropyrazino(1',2'-1,6)pyrido(3,4-b)indol-3-yl)propionic acid tert-butyl ester inhibits the reaction [ABCG2 protein polymorphism results in increased export of Nitrofurantoin] (PMID 21821808)
- 3-(6-isobutyl-9-methoxy-1,4-dioxo-1,2,3,4,6,7,12,12a-octahydropyrazino(1',2'-1,6)pyrido(3,4-b)indol-3-yl)propionic acid tert-butyl ester inhibits the reaction [ABCG2 protein results in increased export of Nitrofurantoin] (PMID 21821808)
- ABCG2 protein polymorphism results in increased export of Nitrofurantoin (PMID 21821808)
- ABCG2 protein results in increased export of Nitrofurantoin (PMID 21821808)
